Pathway figure: Building Resilience with Aerobic Exercise: Role of FKBP5
Paper: Building Resilience with Aerobic Exercise: Role of FKBP5. P. Sampedro-Piquero, et al. Curr Neuropharmacol. 2021 Aug 11;19(8):1156-1160. PMC8719288, F1
Candidate Homo sapiens genes, from OCR of the figure and alias matching: GC, BDNF, GRP

Caption: Hypothetical mechanisms of the action of stress and exercise in the BDNF- and FKBP5-mediated GR phosphorylation signaling pathway. Aerobic exercise increases BDNF expression, which in turn promotes GR phosphorylation through the serine residues by mitogen-activated protein kinase (MAPK) signaling pathway []. Hence, exercise could boost MAPK signaling enhancing the level of the activated form of this transcription factor as previous studies have found after only a week of voluntary running []. In consequence, activation of a TrkB-MAPK pathway could trigger GR phosphorylation and the expression of genes involved in resilience-related neuroplasticity. (A higher resolution / colour version of this figure is available in the electronic copy of the article).
